Organism: Bacillus cereus (strain B4264)

Sub-pathway: (S)-dihydroorotate from bicarbonate
Step 1 of 3: Carbamoyl phosphate synthase large chain, gene carB (BCB4264_A3984), UniProt B7H6M2, EC 6.3.4.16, 6.3.5.5
  hydrogencarbonate + L-glutamine + 2 ATP + H2O = carbamoyl phosphate + L-glutamate + 2 ADP + phosphate + 2 H(+) [RHEA:18633]
  hydrogencarbonate + NH4(+) + 2 ATP = carbamoyl phosphate + 2 ADP + phosphate + 2 H(+) [RHEA:18029]
  Cofactors: Mg(2+), Mn(2+)
  Evidence for the pathway: by sequence model
Step 2 of 3: Aspartate carbamoyltransferase catalytic subunit, gene pyrB (BCB4264_A3987), UniProt B7H6M5, EC 2.1.3.2
  carbamoyl phosphate + L-aspartate = N-carbamoyl-L-aspartate + phosphate + H(+) [RHEA:20013]
  Evidence for the pathway: by sequence model
Step 3 of 3: Dihydroorotase, gene pyrC (BCB4264_A3986), UniProt B7H6M4, EC 3.5.2.3
  (S)-dihydroorotate + H2O = N-carbamoyl-L-aspartate + H(+) [RHEA:24296]
  Cofactors: Zn(2+)
  Function: Catalyzes the reversible cyclization of carbamoyl aspartate to dihydroorotate.
  Evidence for the pathway: by sequence model

Sub-pathway: orotate from (S)-dihydroorotate (NAD(+) route)
Step 1 of 1: Dihydroorotate dehydrogenase B (NAD(+)), catalytic subunit, gene pyrD (BCB4264_A3982), UniProt B7H6M0, EC 1.3.1.14
  (S)-dihydroorotate + NAD(+) = orotate + NADH + H(+) [RHEA:13513]
  Cofactors: FMN
  Location: Cytoplasm
Step 1 of 1: Dihydroorotate dehydrogenase B (NAD(+)), electron transfer subunit, gene pyrK (BCB4264_A3983), UniProt B7H6M1
  Cofactors: [2Fe-2S] cluster, FAD
  Function: Responsible for channeling the electrons from the oxidation of dihydroorotate from the FMN redox center in the PyrD type B subunit to the ultimate electron acceptor NAD(+).
  Evidence for the pathway: by sequence model

Sub-pathway: UMP from orotate
Step 1 of 2: Orotate phosphoribosyltransferase, gene pyrE (BCB4264_A3980), UniProt B7H6L8, EC 2.4.2.10
  orotidine 5'-phosphate + diphosphate = orotate + 5-phospho-alpha-D-ribose 1-diphosphate [RHEA:10380]
  Cofactors: Mg(2+)
  Evidence for the pathway: by sequence model
Step 2 of 2: Orotidine 5'-phosphate decarboxylase, gene pyrF (BCB4264_A3981), UniProt B7H6L9, EC 4.1.1.23
  orotidine 5'-phosphate + H(+) = UMP + CO2 [RHEA:11596]
  Function: Catalyzes the decarboxylation of orotidine 5'-monophosphate (OMP) to uridine 5'-monophosphate (UMP).
  Evidence for the pathway: by sequence model

Pathway: UMP biosynthesis via de novo pathway (pyrimidine metabolism) in Bacillus cereus (strain B4264).
